Regulon: FabR regulon
Species: Glaciecola sp. HTCC2999
Database: RegPrecise 3
Biological process: Fatty acid biosynthesis
Effector: Unsaturated acyl-ACP; Unsaturated acyl-CoA
Regulator family: TetR
Regulator locus tag: GHTCC_010100010803
Regulog: FabR - Alteromonadales
Regulator type: Transcription factor
Regulation mode: repressor
Size: 5 genes in 4 operons
Method: comparative genomics reconstruction; positions are relative to the first gene's start codon

Regulated operons:
Operon OLE1
  Site: AGCTTACACTTGTACGCT at -57 (score 6.3)
  OLE1 (GHTCC_010100010798): Fatty acid desaturase (EC 1.14.19.1)
Operon fabR
  Site: AGCGTACAAGTGTAAGCT at -62 (score 6.3)
  fabR (GHTCC_010100010803): Unsaturated fatty acid biosythesis repressor FabR, TetR family
Operon fabA
  Site: AGCGTACAAGTGTTCGCT at -53 (score 6.2)
  fabA (GHTCC_010100006274): 3-hydroxydecanoyl-[acyl-carrier-protein] dehydratase (EC 4.2.1.60)
Operon plsC-rraB
  Site: AGCGTACACGTGTTAGCT at -141 (score 6.3)
  plsC (GHTCC_010100001125): 1-acyl-sn-glycerol-3-phosphate acyltransferase (EC 2.3.1.51)
  rraB (GHTCC_010100001130): Ribonuclease E inhibitor RraB
